MNXR159581: Mehler reaction

Reaction: 2 a reduced ferredoxin [iron-sulfur] cluster + 2 H(+) + O2 = 2 an oxidized ferredoxin [iron-sulfur] cluster + H2O2
Mass and charge balanced.
Compounds:
- a reduced ferredoxin [iron-sulfur] cluster (MNXM169; metacycM:Reduced-ferredoxins), Fe2S2*8, charge 1, SMILES [*][*][Fe+2]1([*][*])[S-2][Fe+3]([*][*])([*][*])[S-2]1
- H(+) (MNXM1; mnx:PROTON), H, charge 1, SMILES [H+]
- O2 (MNXM735438; chebi:15379), O2, charge 0, SMILES O=O
- an oxidized ferredoxin [iron-sulfur] cluster (MNXM178; metacycM:Oxidized-ferredoxins), Fe2S2*8, charge 2, SMILES [*][*][Fe+3]1([*][*])[S-2][Fe+3]([*][*])([*][*])[S-2]1
- H2O2 (MNXM732620; chebi:16240), H2O2, charge 0, SMILES [H]OO[H]

The same reaction in each source database:
- BiGG MEHLER_h (Mehler reaction): 2 Oxidized ferredoxin + Hydrogen peroxide = 2 Reduced ferredoxin + 2 H+ + O2 O2
